Pathway figure: When a DNA single-strand break (SSB) happens, poly (ADP-ribose) polymerase (PARP) guides SSB repair through NAD+poly(ADP-ribosyl)ation (PARylation) of histones and chromatin remodeling enzymes
Paper: Homologous Recombination Repair Deficiency in Metastatic Prostate Cancer: New Therapeutic Opportunities. Claudia Piombino, et al. Int J Mol Sci. 2024 May;25(9). PMC11083429, F1
Text mining of the figure suggests these Homo sapiens genes: SSB, BRD4, ATM, BRCA1, BARD1, PALB2, FANCD2, USP1, AR, ATR, CHEK1, CYP17A1

Caption: When a DNA single-strand break (SSB) happens, poly (ADP-ribose) polymerase (PARP) guides SSB repair through NAD+poly(ADP-ribosyl)ation (PARylation) of histones and chromatin remodeling enzymes. PARP inhibitors (PARPis) act mainly by trapping PARP and by inhibiting PARylation. Unrepaired SSB leads to DNA double-strand break (DSB) during DNA replication. DSB is mainly resolved by homologous recombination repair (HRR) during the G2/S phase of cell cycle. During G1/G2 and in HRR deficient cells, DSB is solved by the error-prone non-homologous end-joining pathway with consequent genomic instability and cell death. HRR is activated by the recognition of DSB by the MRN complex that resects DNA ends, leading to the formation of single-strand DNA (ssDNA). ssDNA is preserved from degradation by RPA. The MRN complex activates ATM and that with RPA contributes to ATR activation. ATM and ATR phosphorylate several proteins such as CHEK1/2. ATM, ATR, and CHEK1/2 mediate cell cycle arrest. FANCD2 contributes to BRCA1 activation once monoubiquitinated by FANC and phosphorylated by ATM. BRCA1-BARD1 complex facilitates DNA end resection and interacts with the bridging protein PALB2 phosphorylated by CHEK2. PALB2 recruits BRCA2. PALB2 and BRCA2 remove RPA and facilitate the assembly of RAD51. RAD51 and RAD51 paralogs mediate strand invasion of ssDNA into the intact sister chromatid, searching a homologous template for DNA synthesis by DNA polymerase (DNA pol). DNA repair process interacts with androgen receptor (AR) pathway. CYP17A1 is a key enzyme for testosterone synthesis from cholesterol. Testosterone is metabolized to 5α-dihydrotestosterone (DHT) by 5α-reductase. DHT exerts its biological effects by binding AR in the cytoplasm. A rapid non-genomic signaling pathway contributes to cell proliferation by activation of MAPR/ERK and PI3K/AKT pathways. In addition, once it has bound the ligand, AR homodimerizes and translocates into the nucleus, where it binds to the androgen response element (ARE) located at the promoter regions of genes involved in DNA damage repair, cell proliferation and apoptosis evasion. PARP plays also a role in androgen-dependent transcription. Drugs currently used in clinical practice alone or in combination with PARPis for the treatment of prostate cancer are labelled in red. Abiraterone is a CYP17A1 inhibitor. Enzalutamide, apalutamide, and darolutamide competitively inhibit DHT binding to the AR, nuclear translocation of the AR, and DNA binding. Docetaxel and cabazitaxel inhibit AR nuclear translocation by targeting AR association with microtubules. Drugs that are currently being explored in combination with PARPis are labelled in blue
